# GAETA_ALLOPOLYPLOID/PARENT-MIX1250_PERGENEVAR_DN

Organism: Arabidopsis thaliana
Source: PlantGSEA

Down-regulated genes that were nonadditively expressed in allopolyploid line 1200 relative to the 1:1 parent mix--parentmix_1250_FDR_PerGeneVar (Dataset S3 PubmedID:19274085)

Background Studies in resynthesized Brassica napus allopolyploids indicate that homoeologous chromosome exchanges in advanced generations (S5:6) alter gene expression through the loss and doubling of homoeologous genes within the rearrangements. Rearrangements may also indirectly affect global gene expression if homoeologous copies of gene regulators within rearrangements have differential affects on the transcription of genes in networks. Methodology/Principal Findings We utilized Arabidopsis 70mer oligonucleotide microarrays for exploring gene expression in three resynthesized B. napus lineages at the S0:1 and S5:6 generations as well as their diploid progenitors B. rapa and B. oleracea. Differential gene expression between the progenitors and additive (midparent) expression in the allopolyploids were tested. The S5:6 lines differed in the number of genetic rearrangements, allowing us to test if the number of genes displaying nonadditive expression was related to the number of rearrangements. Estimates using per-gene and common variance ANOVA models indicated that 6¨C15% of 26,107 genes were differentially expressed between the progenitors. Individual allopolyploids showed nonadditive expression for 1.6¨C32% of all genes. Less than 0.3% of genes displayed nonadditive expression in all S0:1 lines and 0.1¨C0.2% were nonadditive among all S5:6 lines. Differentially expressed genes in the polyploids were over-represented by genes differential between the progenitors. The total number of differentially expressed genes was correlated with the number of genetic changes in S5:6 lines under the common variance model; however, there was no relationship using a per-gene variance model, and many genes showed nonadditive expression in S0:1 lines. Conclusions/Significance Few genes reproducibly demonstrated nonadditive expression among lineages, suggesting few changes resulted from a general response to polyploidization. Furthermore, our microarray analysis did not provide strong evidence that homoeologous rearrangements were a determinant of genome-wide nonadditive gene expression. In light of the inherent limitations of the Arabidopsis microarray to measure gene expression in polyploid Brassicas, further studies are warranted

Genes (412):
ABCG29, ACA11, ACDO1, AFH14, AGL58, AGL80, AK-HSDH II, AOC3, APG5, ARF17, ARI5, ArRABA1h, AT1G01810, AT1G01840, AT1G01980, AT1G02020, AT1G02150, AT1G04000, AT1G08280, AT1G10610, AT1G12890, AT1G13990, AT1G16080, AT1G16670, AT1G18780,
AT1G19840, AT1G22110, AT1G22860, AT1G23000, AT1G23790, AT1G23950, AT1G25230, AT1G26250, AT1G27540, AT1G27620, AT1G27670, AT1G28080, AT1G31490, AT1G32660, AT1G33500, AT1G36280, AT1G48060, AT1G48440, AT1G51550, AT1G52620, AT1G55380, AT1G56050, AT1G62060, AT1G63130, AT1G63830,
AT1G64450, AT1G67880, AT1G69650, AT1G69980, AT1G71695, AT1G74290, AT1G74790, AT1G76010, AT1G76140, AT1G77520, AT1G78620, AT1G79510, AT2G01480, AT2G01800, AT2G04235, AT2G04790, AT2G16980, AT2G17070, AT2G19980, AT2G22660, AT2G24580, AT2G25050, AT2G25510, AT2G25730, AT2G25780,
AT2G27630, AT2G28010, AT2G28150, AT2G31710, AT2G32090, AT2G35580, AT2G37230, AT2G38410, AT2G40290, AT2G44710, AT2G45630, AT3G01430, AT3G02620, AT3G05980, AT3G06000, AT3G06130, AT3G07260, AT3G10090, AT3G10780, AT3G11150, AT3G13650, AT3G14060, AT3G14760, AT3G14840, AT3G16670,
AT3G17230, AT3G17450, AT3G19800, AT3G21210, AT3G21360, AT3G22050, AT3G22550, AT3G22870, AT3G23510, AT3G24110, AT3G27240, AT3G41979, AT3G43110, AT3G44630, AT3G44710, AT3G44770, AT3G45080, AT3G46490, AT3G47610, AT3G48180, AT3G48630, AT3G49050, AT3G51090, AT3G51750, AT3G52072,
AT3G52170, AT3G52330, AT3G53170, AT3G54070, AT3G55710, AT3G56430, AT3G56680, AT3G57220, AT3G57480, AT3G57800, AT3G58280, AT3G60470, AT3G62360, AT4G00960, AT4G02450, AT4G03410, AT4G04630, AT4G05540, AT4G07990, AT4G08630, AT4G09300, AT4G09840, AT4G10400, AT4G12580, AT4G13040,
AT4G13110, AT4G16770, AT4G17810, AT4G18070, AT4G18180, AT4G18300, AT4G19130, AT4G23420, AT4G23730, AT4G24950, AT4G25330, AT4G26870, AT4G27510, AT4G27980, AT4G28703, AT4G30830, AT4G31230, AT4G31530, AT4G32610, AT4G32870, AT4G33600, AT4G33740, AT4G34920, AT4G36000, AT4G36600,
AT4G37480, AT4G39040, AT4G39050, AT4G39600, AT5G02670, AT5G06520, AT5G06740, AT5G08560, AT5G08760, AT5G09850, AT5G11360, AT5G11640, AT5G13380, AT5G13590, AT5G14080, AT5G17010, AT5G18900, AT5G19130, AT5G24690, AT5G27230, AT5G33393, AT5G35100, AT5G35400, AT5G35510, AT5G37610,
AT5G42610, AT5G43680, AT5G43910, AT5G44220, AT5G47550, AT5G48200, AT5G49100, AT5G50040, AT5G50510, AT5G51250, AT5G52130, AT5G52220, AT5G53320, AT5G53590, AT5G53670, AT5G54410, AT5G54830, AT5G57010, AT5G57655, AT5G61720, AT5G62860, AT5G63010, AT5G64180, ATCHX13, ATERDJ3B,
ATUBC2-1, BGLU36, BGLU45, bHLH39, BRCA1, bZIP42, BZIP61, CBL10, CHLI2, CHR42, CLT3, COL4, cpHsc70-2, CPK23, CRK12, CYCB1;3, CYCB2;1, CYCD7;1, CYL1, CYP38, CYP710A1, CYP716A1, CYP71B36, CYP72A11, CYP76C3,
DAA1, DCP2, DCP5-L, DIN4, DOGT1, EC1.3, EDA10, EIF2 BETA, EMB1080, EMB1241, EMB2729, EMB2799, EMB3120, ENODL8, EULS3, EXL4, EXO70A3, EXO70D3, EXO70H1, EXT4, FAP3, FNR1, FRUCT5, FYD, GAUT4,
GBF3, GGPS4, GH9B5, GLP4, GLR2.1, GLTP3, GR-RBP3, GRF7, GRP-3, GSL05, GSL11, GUS1, GUS3, HCF153, HDR, HMA2, HOS10, HTA4, HVA22J, HWS, IRE, IRX14, ISI1, JAL33, KCO5,
KCS5, KIN10, LACS7, LBD27, LEA14, LHCB2.3, LPP2, LPPepsilon2, LSM3A, MAP1C, MCA1, MCCA, MED8, MEE39, MEF19, MIRO3, MLO8, MPK5, MSR2, MUB4, MVP1, MYB113, MYB26, MYB33, MYB45,
MYB69, NAC082, NCS1, NF-YC2, NGA1, NIP1, NIP4;1, NPSN13, NPY2, NTL9, NTT1, NUA, NUDT10, OFP14, OLEO4, PAR2, PARP1, PDIL1-6, PDLP6, pEARLI4, PEPKR1, PGAZAT, PGGT-I, PGLCT, PHO1,
PIL1, PMP, PPAN, PPR336, Prx37, PTAC4, PTI1-4, PUM4, PUP1, RAB28, RABA1e, RABA5b, RABH1c, RAD51D, RAP2.10, RAS1, RBL4, REF4, REP, RHB1A, RHD4, RIBA3, RLP15, RLP35, RNR2A,
RPL10B, RRS1, RSZ22a, SAC3B, SCO3, scpl18, SCY1, SD2-5, SDP1, SESA4, SGP1, sks9, SNC1, SNX1, STP2, STP6, SWEET3, TBL20, TCP24, TET7, TPS21, TRIP-1, TRM12, U11/U12-31K, UBC10,
UBC25, UBP27, UFO, UGT73C2, UGT76D1, UMAMIT10, VAMP728, VEP1, VIP1, WIN2, WNK1, WNK4

Authors: Liming Lai and Xijin Ge
Collection: Literature
